Ebf4: innate immunity interactions
Curated in InnateDB. Organism: Mus musculus.

- Complex of 291 interactors (physical association; G3bp1 rna, Mug1 rna, Sepsecs rna, Kif24 rna, Rtn3 rna, Tmem210 rna, Bpifb5 rna, Bcas1 rna, Mamld1 rna, 4933411K16Rik rna, Mfge8 rna, Tead3 rna, Cope rna, P4htm rna, Dnttip1 rna, Rab11fip2 rna, Dnajc10 rna, Src rna, Fbxo28 rna, Fstl4 rna, Mrpl15 rna, Zc3h10 rna, Mob3b rna, Mt4 rna, Bdkrb1 rna, Hmox1 rna, 6030452D12Rik rna, Ubr3 rna, Ikbke rna, Ctnna1 rna, Dcaf7 rna, Kndc1 rna, Camk1g rna, Dcaf5 rna, Hira rna, Ranbp2 rna, Kpnb1 rna, Mink1 rna, BC025446 rna, 1700019G17Rik rna, Ddx17 rna, Taar9 rna, Pgf rna, Mapk8ip2 rna, Rps2 rna, Slc25a4 rna, Chid1 rna, Slc25a1 rna, Pycrl rna, Tmprss3 rna, Gm6460 rna, Draxin rna, Tnxb rna, Fus rna, Rangap1 rna, Stk17b rna, Gtpbp6 rna, Fgfr4 rna, Miox rna, 2310061C15Rik rna, Tnrc6c rna, Nlrc5 rna, Epn1 rna, Dlst rna, Neu1 rna, Asb13 rna, Rere rna, Luc7l2 rna, Srsf1 rna, Ccnc rna, Ebf4 rna, Chd4 rna, Mknk2 rna, Hadh rna, Scarf2 rna, 2310036O22Rik rna, Acsf2 rna, Cxcr4 rna, Ddi2 rna, Mtch2 rna, Zfp692 rna, Ifngr2 rna, March6 rna, Rundc3a rna, Snhg3 rna, Kpna2 rna, Sox15 rna, BC005537 rna, Hdac10 rna, Pcsk7 rna, Npm3 rna, Pfkl rna, Gabarap rna, Serpina10 rna, Ddx51 rna, Sdk2 rna, Csnk1g2 rna, Pi4ka rna, Rnf115 rna, Sumo3 rna, Gnpat rna, Masp2 rna, Tbrg4 rna, Vamp2 rna, Sdf2l1 rna, Alg9 rna, Cth rna, Parvg rna, Tssk5 rna, Sh3rf1 rna, Zranb2 rna, Sec24c rna, Recql5 rna, Psmd6 rna, Parl rna, Rsl24d1 rna, Rnf5 rna, Mdn1 rna, Rab4b rna, Rexo1 rna, Thumpd3 rna, Atp13a2 rna, Pou2af1 rna, Timm23 rna, Chd3 rna, Tmbim6 rna, Ifrd2 rna, Srsf5 rna, Gnas rna, Smg5 rna, Hnrnpab rna, Mal rna, Pex19 rna, Srpr rna, Rnf4 rna, Olfr1163 rna, Traf2 rna, Bap1 rna, Aspa rna, Shisa5 rna, Acaca rna, Ddx50 rna, Olfr684 rna, Rbx1 rna, Coq6 rna, Dtnb rna, Eif4g1 rna, Morc2a rna, Opn5 rna, Anapc2 rna, Lrrc33 rna, Rabggtb rna, Pdia6 rna, Tcf3 rna, Glt8d1 rna, Wdr61 rna, Inhbb rna, Adnp2 rna, Ilf3 rna, Ubp1 rna, Ranbp3 rna, R3hdm1 rna, Mcm7 rna, Xrn2 rna, Hiat1 rna, Mcm4 rna, Pa2g4 rna, P2rx4 rna, Dand5 rna, Slc29a1 rna, Elovl1 rna, Ccna2 rna, Rbm38 rna, Dtymk rna, Appbp2 rna, ORF61 rna, Mef2d rna, Mkrn1 rna, Tkt rna, Ddx49 rna, Dgkz rna, Amy1 rna, Nat10 rna, Ankzf1 rna, Cabin1 rna, Ptp4a2 rna, Lactb2 rna, Pml rna, Imp3 rna, Polr2d rna, Bst2 rna, Emd rna, 2010204K13Rik rna, D4Wsu53e rna, Lrrc71 rna, Rcl1 rna, Arhgap23 rna, Ahcy rna, Bhlhe40 rna, Cyb5r1 rna, Bag3 rna, Ivns1abp rna, Lphn1 rna, Ak2 rna, Spcs3 rna, Tug1 rna, Nedd8 rna, B4galt1 rna, Pitpnm2 rna, 2410001C21Rik rna, Actc1 rna, Rasal1 rna, Rnf123 rna, TDPOZ1 rna, 1300001I01Rik rna, Xrcc6bp1 rna, Rer1 rna, Cyb5b rna, Pcnp rna, Stmn1 rna, Nup62 rna, Gna11 rna, Ncapd2 rna, Dpp7 rna, Vipas39 rna, Arfgap1 rna, Cd72 rna, Mll2 rna, Klhdc2 rna, Mll3 rna, Rmnd1 rna, 2810008D09Rik rna, Wdr77 rna, Slc35c2 rna, Tlk2 rna, Pdcd6 rna, Irf3 rna, Rgl2 rna, Rrnad1 rna, Clk1 rna, BC005624 rna, Zcchc17 rna, Fermt3 rna, Dync1li1 rna, Ing4 rna, Ace rna, Mettl22 rna, Tef rna, Dnaja3 rna, Pafah1b3 rna, Pdcd11 rna, Atp2a1 rna, Sall1 rna, Ctsa rna, Atg4d rna, Rbm6 rna, Slc25a12 rna, Psmb7 rna, Dctn2 rna, Ino80 rna, Chtop rna, Fbxl3 rna, Bmi1 rna, Csnk1d rna, Arl1 rna, Clcn4-2 rna, Tuba3a rna, Oxct1 rna, Trim25 rna, Tbc1d23 rna, Pnp rna, Mbtd1 rna, Trim11 rna, Akt3 rna, Kif1c rna, Prpsap1 rna, Smap2 rna, Larp1 rna, Olfr456 rna, Supt4h1 rna, Spata2 rna, Uhrf1bp1l rna, Sae1 rna). rna immunoprecipitation, B cell, spleen, PMID 23553835